Putative microRNAs identified to regulate gene expression in the PGE2pathway
MicroRNA and AU-rich element regulation of prostaglandin synthesis. Ashleigh E. Moore, et al. Cancer Metastasis Rev. ;30(3-4):419-435. PMC3447743, F1

Putative microRNAs identified to regulate gene expression in the PGE2pathway. Arachidonic acid is liberated from phospholipids by phospholipase A2 and phospholipase C activity. Free arachidonic acid can then be converted into the intermediate PGH2 by either isoform of the cyclooxygenase enzymes, COX-1, and COX-2. PGE synthases mPGES-1, mPGES-2, and cPGES can convert PGH2 into PGE2. PGE2 (green circles) can then act on the cell surface receptors EP1, EP2, EP3, and EP4 in both autocrine and paracrine pathways to facilitate cellular signaling. MicroRNA target prediction reveals that members of the miR-200 family, miR-143/145, miR-101, and miR-16-1/15a have been predicted to target multiple genes involved in the generation and action of PGE2. miRNAs shown in red have been predicted using microRNA. org and MicroCosm Targets algorithms. miRNAs shown in blue were predicted to bind the respective mRNA 3′UTR using RNAhybrid using an MFE threshold of −20 kcal/mol. Functionally validated miRNAs are shown in black
